MNXR122690: reaction in the MetaNetX namespace

Reaction: an aminated amino group donor + 2-oxohexa-4,5-cyclopropyl-5-enoate = a deaminated amine donor + L-alpha-(methylidenecyclopropyl)glycine
Not balanced or not checked.
Compounds:
- an aminated amino group donor (MNXM4466; metacycM:Aminated-Amine-Donors), H6N*, charge 1, SMILES [H][*]([H])([H])[N+]([H])([H])[H]
- 2-oxohexa-4,5-cyclopropyl-5-enoate (MNXM8075; metacycM:CPD-9735), C6H5O3, charge -1, SMILES C=C1CC1C(=O)C(=O)[O-]
- a deaminated amine donor (named as in the source reaction)
- L-alpha-(methylidenecyclopropyl)glycine (MNXM732062; chebi:136301), C6H9NO2, charge 0, SMILES C=C1CC1[C@H](N)C(=O)O
EC numbers: 2.6.1

The same reaction in each source database:
- MetaCyc RXN-9189: 2-oxohexa-4,5-cyclopropyl-5-enoate + an aminated amino group donor <=> L-alpha-(methylenecyclopropyl)-glycine + a deaminated amino group donor
- ModelSEED rxn44271: Aminated-Amine-Donors + 2-(2-methylidenecyclopropyl)-2-oxoacetate = alpha-(Methylenecyclopropyl)glycine + Deaminated-Amine-Donors
